Complex: Neuronal AP-3 Adaptor complex, sigma3a variant
Organism: Homo sapiens
Complex Portal accession: CPX-5055
Also called: AP-3 complex; beta3B-AP-3 complex; AP-3 complex, sigma3a variant; Adaptor protein complex 3; beta3B-AP-3 complex, sigma3a variant; Brain-specific AP-3 complex
Assembly: Heterotetramer

Adaptor complex that links clathrin to the membrane surface of synaptic endosomal vesicles and is required for their sorting, vesiculation and recycling. Defects in AP-3 are related to Hermansky-Pudlak syndrome.

Properties: Member of the adaptor protein (AP) complex family, which includes AP-1, AP-2, AP-3, AP-4 and AP-5 complex. All AP complexes are made of four different types of adaptin chains: one small sigma chain; one medium mu chain; and two large chains, a beta and gamma in AP-1, alpha in AP-2, delta in AP-3, epsilon in AP-4 and zeta in AP-5. AP complexes also share similar structure, constituted of an 90 × 70 × 70 A globular core or head flanked by two approximately 30 A globular appendages or ears. The stalk or hinge that joins the head to the ears is thought to be flexible because the disposition of the ears with respect to the head can vary.

Gene Ontology: clathrin-coated vesicle cargo loading, AP-3-mediated (GO:0035654); AP-3 adaptor complex (GO:0030123); clathrin binding (GO:0030276); early endosome (GO:0005769); cargo adaptor activity (GO:0140312); synaptic vesicle coating (GO:0016183); synaptic vesicle recycling (GO:0036465)

Components:
1. AP3D1 (AP-3 complex subunit delta-1, UniProt O14617), 1 copy
2. AP3M2 (AP-3 complex subunit mu-2, UniProt P53677), 1 copy
3. AP3B2 (AP-3 complex subunit beta-2, UniProt Q13367), 1 copy
4. AP3S1 (AP-3 complex subunit sigma-1, UniProt Q92572), 1 copy

Disease: Hermansky-Pudlak syndrome [MONDO:0019312]: Hermansky-Pudlak syndrome (HSP) is a multi-system disorder characterized by oculocutaneous albinism, bleeding diathesis and, in some cases, neutropenia, pulmonary fibrosis, or granulomatous colitis. HPS comprises eight known disorders (HPS-1 to HPS-8), the majority of which present with the same clinical phenotype to varying degrees of severity.
hu.MAP: huMAP3_03149.1
Evidence: biological system reconstruction evidence based on inference from background scientific knowledge used in manual assertion (ECO:0005547)
References: PMID 19497727, PMID 23247405, PMID 10611976, PMID 15537701